Category: Glutamate ionotropic receptor NMDA type subunits
Organism: Homo sapiens
Source: HGNC, mainclass

Members (7):
1. GRIN1, GRIN2A, GRIN2B, GRIN2C, GRIN2D, GRIN3A, GRIN3B